A biochemical reaction

## Equation
S-Adenosyl-L-methionine + Phenol <=> S-Adenosyl-L-homocysteine + Anisole

## Compounds
  S-Adenosyl-L-methionine (C00019, C15H22N6O5S)
  S-Adenosyl-L-homocysteine (C00021, C14H20N6O5S)
  Phenol (C00146, C6H6O)
  Anisole (C01403, C7H8O)

## Substrate-product pairs
  S-Adenosyl-L-methionine / S-Adenosyl-L-homocysteine (RC00003)
  Phenol / Anisole (RC00392)

This reaction is S-adenosyl-L-methionine:phenol O-methyltransferase.
KEGG reaction R01239

## Enzymes
  phenol O-methyltransferase (EC 2.1.1.25)
